MNXR185600: reaction in the MetaNetX namespace

Reaction: omega-hydroxymenaquinone-4 (MNXM147247) + Reduced flavin (MNXM728242) + O2 (MNXM735438) = Flavin (MNXM729101) + omega-oxomenaquinone-4 (MNXM819049) + 2 H2O (WATER)
Not balanced or not checked.
Compounds:
- omega-hydroxymenaquinone-4 (MNXM147247; chebi:78278), C31H40O3, charge 0, SMILES CC1=C(C/C=C(\C)CC/C=C(\C)CC/C=C(\C)CC/C=C(\C)CO)C(=O)C2=C(C=CC=C2)C1=O
- Reduced flavin (MNXM728242; seedM:cpd21035), C12H11N4O2*, charge 0, SMILES [*]N1C2=CC(C)=C(C)C=C2NC2C(=O)NC(=O)N=C21
- O2 (MNXM735438; chebi:15379), O2, charge 0, SMILES O=O
- Flavin (MNXM729101; seedM:cpd11630), C12H9N4O2*, charge 0, SMILES [*]N1C2=CC(C)=C(C)C=C2N=C2C(=O)NC(=O)N=C21
- omega-oxomenaquinone-4 (MNXM819049; metacycM:CPD-21312), C31H38O3, charge 0, SMILES CC1=C(C/C=C(\C)CC/C=C(\C)CC/C=C(\C)CC/C=C(\C)C=O)C(=O)C2=C(C=CC=C2)C1=O
- H2O (WATER; mnx:WATER), H2O, charge 0, SMILES [H]O[H]

The same reaction in each source database:
- ModelSEED rxn44218: O2 + Reduced flavin + omega-hydroxymenaquinone-4 = 2 H2O + H+ + Flavin + omega-oxomenaquinone-4
